MNXR201739: reaction in the MetaNetX namespace

Reaction: citrate (MNXM1107752) [side 1] + maleate (MNXM1239) [side 2] = citrate (MNXM1107752) [side 2] + maleate (MNXM1239) [side 1]
Mass and charge balanced. Transport between compartments.
Compounds:
- citrate (MNXM1107752; chebi:16947), C6H5O7, charge -3, SMILES O=C([O-])CC(O)(CC(=O)[O-])C(=O)[O-]
- maleate (MNXM1239; chebi:30780), C4H2O4, charge -2, SMILES O=C([O-])/C=C\C(=O)[O-]

The same reaction in each source database:
- Rhea 72491: maleate(in) + citrate(out) = maleate(out) + citrate(in)
